Organism: Homo sapiens
Source: UniProt family, family

Members (32):
- CNTFR, CRLF1, CRLF2, CSF2RA, CSF2RB, CSF3R, EBI3, EPOR, GHR, IL11RA, IL12RB1, IL12RB2, IL13RA1, IL13RA2, IL21R, IL23R, IL27RA, IL2RB, IL2RG, IL31RA, IL3RA, IL4R, IL5RA, IL6R, IL6ST, IL7R, IL9R, LEPR, LIFR, MPL, OSMR, PRLR

Category: Type I cytokine receptor